# FES (FES proto-oncogene, tyrosine kinase)

Organism: Homo sapiens
Source: iPTMnet

Substrates (phosphorylation sites) (4):
- FES (FES proto-oncogene, tyrosine kinase): Y713 (HPRD); Y811 (HPRD); Y713 (neXtProt); Y811 (neXtProt); Y713 (SIGNOR); Y811 (SIGNOR); Y713 (UniProt); PMID 8663427, 7687763, 8955135, 15485904
- BCR (BCR activator of RhoGEF and GTPase): Y177 (HPRD); Y246 (HPRD); Y276 (HPRD); Y279 (HPRD); Y177 (neXtProt); Y246 (neXtProt); Y177 (SIGNOR); Y246 (SIGNOR); Y279 (SIGNOR); Y283 (SIGNOR); Y246 (UniProt); PMID 12522270, 16497976, 8955135, 9178913, 9407116, 15302586
- CD84 (CD84 molecule): Y341 (UniProt); PMID 22068234
- PECAM1 (platelet and endothelial cell adhesion molecule 1): Y690 (SIGNOR); Y713 (SIGNOR); PMID 12972546
